Automatic matches of the figure's words to Homo sapiens gene names (unchecked): BRCA2, FANCD2, PSEN1, DECR1, RASA1, RGS6, KRT5, PAEP, PREP, PTPN22, GCY

Caption: Simplified scheme of carbohydrate metabolism in K. lactis. The enzymes discussed in this work are highlighted in large red letters; other important enzymes are designated in smaller red letters. Cofactors are shown in blue. Glycolytic reactions are shown in the center of the upper part and to the right in the lower part. Directions of glycolysis and gluconeogenesis are indicated by bold arrows at the right. PPP designates the pentose phosphate pathway, GC the glyoxylate cycle (note that compartmentalization of the latter reactions is not depicted, here). Mitochondria are represented by the elliptical light-blue structure at the lower left. Dashed arrows indicate the action of multiple enzymes not specified for clarity. For more detailed schemes of the connected pathways, two former works may be consulted [,]. Enzyme abbreviations are: KlHxk1 = hexokinase, KlPgi1 = phosphoglucose isomerase, KlPfk1/2 = the hetero-octameric phospho-fructokinase formed by two types of subunits, KlTkl1 = transketolase, KlTal1 = transaldolase, KlFba1 = fructose-1,6-bisphosphate aldolase, KlTpi1 = triosephosphate isomerase, KlTdh1, KlTdh2 = NAD+-dependent glyceraldehyde-3-phosphate dehydrogenases, KlGdp1 = NAD+/NADP+-dependent glyceraldehyde-3-phosphate dehydrogenase, KlGut1 = glycerol kinase, KlGut2 = glycerol-3-phosphate dehydrogenase. Metabolite abbreviations: G-6-P = glucose-6-phosphate, F-6-P = fructose-6-phosphate, F-1,6-P2 = fructose-1,6-bisphosphate, DHAP = dihydroxyacetone phosphate, GAP = glyceraldehyde-3-phosphate, G3P = glycerol-3-phosphate, S-7-P = sedoheptulose-7-phosphate, E-4-P = erythrose-4-phosphate, 1,3-PGA = 1,3-bisphosphoglycerate, PEP = phosphoenolpyruvate, Ac-CoA = acetyl-coenzyme A.
Paper: Genetic and Physiological Characterization of Fructose-1,6-Bisphosphate Aldolase and Glyceraldehyde-3-Phosphate Dehydrogenase in the Crabtree-Negative Yeast Kluyveromyces lactis. Rosaura Rodicio, et al. Int J Mol Sci. 2022 Jan;23(2):772. PMC8776025, F4
Pathway figure: Genetic and Physiological Characterization of Fructose-1,6-Bisphosphate Aldolase and Glyceraldehyde-3-Phosphate Dehydrogenase in the Crabtree-Negative Yeast Kluyveromyces lactis
